AZD 6244
Mus musculus, Comparative Toxicogenomics Database, MeSH C517975

AZD 6244 results in decreased expression of protein:
- Ccnb1, Cdk2, Cdk4, Myc (PMID 17876044)

AZD 6244 results in increased cleavage of protein:
- Casp3, Casp7, Parp1 (PMID 17876044)

AZD 6244 results in decreased phosphorylation of protein:
- Rps6ka1 (PMID 17876044)

Interactions in context:
- Doxorubicin promotes the reaction [AZD 6244 results in increased cleavage of CASP3 protein] (PMID 17876044)
- Doxorubicin promotes the reaction [AZD 6244 results in increased cleavage of CASP7 protein] (PMID 17876044)
- Doxorubicin promotes the reaction [AZD 6244 results in decreased expression of CCNB1 protein] (PMID 17876044)
- AZD 6244 results in decreased expression of and results in decreased phosphorylation of CCND1 protein (PMID 17876044)
- Doxorubicin promotes the reaction [AZD 6244 results in decreased expression of and results in decreased phosphorylation of CCND1 protein] (PMID 17876044)
- Doxorubicin promotes the reaction [AZD 6244 results in decreased expression of CDK2 protein] (PMID 17876044)
- Doxorubicin promotes the reaction [AZD 6244 results in decreased expression of CDK4 protein] (PMID 17876044)
- AZD 6244 inhibits the reaction [Harmine results in increased phosphorylation of CHD4 protein] (PMID 27805061)
- AZD 6244 results in decreased phosphorylation of and results in decreased activity of MAPK1 protein (PMID 17876044)
- Doxorubicin promotes the reaction [AZD 6244 results in decreased phosphorylation of and results in decreased activity of MAPK1 protein] (PMID 17876044)
- AZD 6244 results in decreased phosphorylation of and results in decreased activity of MAPK3 protein (PMID 17876044)
- Doxorubicin promotes the reaction [AZD 6244 results in decreased phosphorylation of and results in decreased activity of MAPK3 protein] (PMID 17876044)
- Doxorubicin promotes the reaction [AZD 6244 results in decreased expression of MYC protein] (PMID 17876044)
- Doxorubicin promotes the reaction [AZD 6244 results in increased cleavage of PARP1 protein] (PMID 17876044)
- Doxorubicin promotes the reaction [AZD 6244 results in decreased phosphorylation of RPS6KA1 protein] (PMID 17876044)
- AZD 6244 inhibits the reaction [flavone results in increased expression of SOCS3 mRNA] (PMID 23782265)
- AZD 6244 inhibits the reaction [flavone results in increased expression of SOCS3 protein] (PMID 23782265)
- AZD 6244 inhibits the reaction [Harmine results in increased expression of UCP1 mRNA] (PMID 27805061)
